an alpha-Neu5Ac-(2->3)-beta-D-Gal-(1->3)-D-GlcNAc derivative (cpd38780) in ModelSEED biochemistry

formula C25H40N2O19R, charge -1; SMILES *OC1O[C@H](CO)[C@@H](O)[C@H](O[C@@H]2O[C@H](CO)[C@H](O)[C@H](O[C@]3(C(=O)[O-])C[C@H](O)[C@@H](NC(C)=O)[C@H]([C@H](O)[C@H](O)CO)O3)[C@H]2O)[C@H]1NC(C)=O

ChEBI 146021

Consumed in:
- CMP-N-acetylneuraminate + an alpha-Neu5Ac-(2->3)-beta-D-Gal-(1->3)-D-GlcNAc derivative <=> CMP + H+ + an alpha-Neu5Ac-(2->3)-beta-D-Gal-(1->3)-[alpha-Neu5Ac-(2->6)]-D-GlcNAc-R (rxn53591)
- GDP-beta-L-fucose + an alpha-Neu5Ac-(2->3)-beta-D-Gal-(1->3)-D-GlcNAc derivative <=> GDP + H+ + an alpha-Neu5Ac-(2->3)-beta-D-Gal-(1->3)-[alpha-L-Fuc-(1->4)]-beta-D-GlcNAc derivative (rxn55359)